Organism: Homo sapiens
Source: Vesiclepedia, vesicle

Members (551):
ABCB1, ABHD14B, ACAT2, ACE, ACE2, ACO1, ACP1, ACP3, ACTG1, ACTN1, ACTN4, ACTR1A, ACTR3, ACY1, ADH5, AHCY, AK1, AKR1A1, AKR1B1, AKR1C3, AKR7A2, AKR7A3, ALB, ALDH1A1, ALDH3B1, ALDH7A1, ALDH9A1, ALDOA, ALDOB, ANO6, ANPEP, ANXA1, ANXA11, ANXA13, ANXA2, ANXA3, ANXA4, ANXA5, ANXA6, ANXA7, AP2S1, APEH, APRT, AQP1, AQP2, ARF1, ARF4, ARF6, ARHGAP1, ARHGAP18
ARHGDIA, ARHGDIB, ARL13B, ARL3, ARL6, ARPC3, ARPC4, ARRDC1, ASAH1, ASS1, ATIC, ATP12A, ATP1A1, ATP1B1, ATP6V0A1, ATP6V0A4, ATP6V0C, ATP6V0D1, ATP6V1A, ATP6V1B1, ATP6V1B2, ATP6V1C1, ATP6V1D, ATP6V1E1, ATP6V1F, ATP6V1G1, ATP6V1G3, ATP6V1H, AZGP1, AZU1, BAIAP2, BAIAP2L1, BASP1, BAX, BBOX1, BCAS1, BDH2, BHMT, BHMT2, BLVRB, BPNT1, BSG, BST1, C11orf52, C11orf54, CA2, CA4, CAB39, CAB39L, CACNA2D1
CALB1, CALM1, CALM2, CALM3, CAP1, CAPG, CAPN1, CAPN2, CAPN5, CAPN7, CAPNS1, CAPS, CAPZA2, CAPZB, CAT, CBR1, CC2D1A, CCT2, CCT7, CD2AP, CD55, CD59, CD63, CD81, CD9, CDC42, CFL1, CFL2, CHMP1A, CHMP1B, CHMP2A, CHMP2B, CHMP3, CHMP4A, CHMP4B, CHMP4C, CHMP5, CHMP6, CIB1, CKB, CLDN10, CLIC1, CLIC3, CLIC4, CLTC, CLU, CMPK1, CNDP2, CNP, COMT
COTL1, CPM, CPNE3, CPNE5, CPNE8, CRABP2, CRYAB, CRYL1, CRYM, CRYZ, CSTB, CTSD, CUTA, CYFIP1, CYFIP2, CYRIB, CYS1, DCXR, DDAH1, DDAH2, DDC, DDT, DNAJA1, DNAJA2, DNPH1, DOP1B, DPEP1, DPP3, DPP4, DSTN, DUSP3, EEF1A1, EEF2, EHD1, EHD4, EIF1, EIF4A1, EIF4H, EIF5A, EIF6, ENO1, ENPEP, ENPP6, EPHX2, EPN1, EPS8, EPS8L1, EPS8L2, ESD, EZR
FABP1, FABP3, FAH, FAM177A1, FASN, FBP1, FKBP1A, FLOT1, FLOT2, FOLH1, FRK, FTL, GALK1, GALM, GAPDH, GCA, GDI1, GDI2, GFPT1, GGCT, GGT1, GIPC1, GIPC2, GLIPR2, GLO1, GLOD4, GLRX, GLTP, GNA11, GNA13, GNAI1, GNAI2, GNAI3, GNAQ, GNAS, GNB1, GNB2, GNG12, GNPDA1, GOLGA7, GOT1, GPD1, GPI, GPRC5A, GPRC5B, GPRC5C, GPX4, GRB2, GRHPR, GSN
GSR, GSS, GSTA1, GSTM1, GSTM3, GSTO1, GSTP1, GSTT1, H4C4, HEBP1, HEBP2, HINT1, HLA-DMB, HPCAL1, HPD, HPGD, HPN, HPRT1, HSP90AA1, HSP90AB1, HSPA1A, HSPA1B, HSPA2, HSPA8, HSPB1, IDH1, INPP5A, IQGAP1, IST1, ITCH, KCTD12, KHK, KIF12, KIF5B, KIF5C, KRAS, KRT14, KRT2, KRT6C, KRT9, LAMP1, LAMP2, LANCL1, LCP1, LDHA, LDHB, LGALS1, LGALS3, LRRC57, LTA4H
LTF, LYN, LYPLA1, MAPK1, MASP2, MDH1, MELTF, MGAM, MIF, MITD1, MME, MOB1B, MPO, MSN, MTAP, MTPN, MVB12A, MVB12B, MYH9, MYL12A, MYL6, MYO1C, MYO1D, MYOF, NAGLU, NANS, NAPA, NCKAP1, NDRG1, NHERF1, NIBAN2, NME1, NPEPPS, NQO2, NSF, NT5C, NUDT5, OLA1, PACSIN3, PALS1, PARD6B, PARK7, PATJ, PBLD, PCBP1, PCK1, PCMT1, PDCD10, PDCD6, PDCD6IP
PDXK, PDZK1, PEBP1, PEF1, PEPD, PFN1, PFN2, PGAM1, PGD, PGK1, PGLS, PGM1, PHGDH, PHPT1, PIGR, PIN1, PKD1, PKD2, PKHD1, PKM, PLCD1, PLEKHB2, PLS1, PLS3, PLSCR1, PNP, PPA1, PPIA, PPP1CB, PPP1R7, PRDX1, PRDX2, PRDX5, PRDX6, PREP, PRKACA, PRKAR1A, PRKAR2A, PROM1, PRSS8, PSMA7, PSME1, PSME2, PTER, PTGR1, PTGR2, PTP4A2, PTPA, PTPRJ, QDPR
RAB10, RAB11B, RAB13, RAB14, RAB18, RAB1A, RAB1B, RAB20, RAB21, RAB22A, RAB25, RAB27A, RAB27B, RAB2A, RAB35, RAB3B, RAB3D, RAB5A, RAB5B, RAB5C, RAB6A, RAB7A, RAC1, RALA, RALB, RAP1A, RAP1B, RAP2B, RAP2C, RBP5, RDX, RHOA, RHOC, RHOF, RHOG, RIDA, RNH1, RNPEP, RP2, RRAS, RRAS2, RSU1, S100A11, S100A13, S100A14, S100A8, S100A9, SCARB2, SCIN, SCRN1
SDCBP, SELENBP1, SERPINB6, SFN, SH3BGRL2, SHMT1, SLC12A1, SLC12A3, SLC13A2, SLC13A3, SLC15A2, SLC1A1, SLC22A8, SLC23A1, SLC26A4, SLC2A5, SLC3A1, SLC3A2, SLC44A2, SLC44A4, SLC4A4, SLC7A8, SLK, SMO, SMPDL3B, SMS, SNAP23, SNCG, SNF8, SNX18, SNX5, SOD1, SORD, SPAST, SPR, SRC, SRI, ST13, STAMBP, STK24, STOM, STRADB, STX3, STXBP2, SUSD2, TAGLN2, TAOK3, TBC1D10A, TBCA, TGM4
THY1, TKFC, TKT, TMPRSS2, TOLLIP, TOM1, TPI1, TPP1, TPT1, TREH, TSG101, TSPAN6, TUBA1A, TUBB, TUBB4B, TXNDC17, UBA1, UBB, UBE2D2, UBE2K, UBE2L3, UBE2N, UBE2V1, UEVLD, ULK3, UMOD, UPK1A, UPK2, UPK3A, USP14, USP5, VAMP2, VAT1, VCL, VCP, VPS25, VPS28, VPS35, VPS36, VPS4A, VPS4B, VTA1, WASF2, WDR1, XPNPEP2, YKT6, YWHAB, YWHAE, YWHAG, YWHAQ
YWHAZ

Category: Membrane particles